MNXR149444: N-acetyllactosaminide alpha-2,3-sialyltransferase

Reaction: CMP (MNXM1103302) + 3'-isoLM1 (MNXM735783) = Lc4Cer (MNXM728042) + CMP-N-acetylneuraminate (MNXM728327)
Not balanced or not checked.
Compounds:
- CMP (MNXM1103302; chebi:60377), C9H12N3O8P, charge -2, SMILES NC1=NC(=O)N([C@@H]2O[C@H](COP(=O)([O-])[O-])[C@@H](O)[C@H]2O)C=C1
- 3'-isoLM1 (MNXM735783; keggG:G00047)
- Lc4Cer (MNXM728042; keggG:G00037)
- CMP-N-acetylneuraminate (MNXM728327; keggG:G10616)
EC numbers: 2.4.3.6 (N-acetyllactosaminide alpha-2,3-sialyltransferase)

The same reaction in each source database:
- KEGG R06153: CMP-N-acetylneuraminate + Lc4Cer <=> CMP + 3'-isoLM1
